Pathway: dUMP biosynthesis
Organism: Shewanella frigidimarina (strain NCIMB 400)

Class: Pyrimidine metabolism

Sub-pathway: dUMP from dCTP (dUTP route)
Step 1 of 2: dCTP deaminase, gene dcd (Sfri_2243), UniProt Q081H6, EC 3.5.4.13
  dCTP + H2O + H(+) = dUTP + NH4(+) [RHEA:22680]
  Function: Catalyzes the deamination of dCTP to dUTP.
  Evidence for the pathway: by sequence model
Step 2 of 2: Deoxyuridine 5'-triphosphate nucleotidohydrolase, gene dut (Sfri_3830), UniProt Q07WF9, EC 3.6.1.23
  dUTP + H2O = dUMP + diphosphate + H(+) [RHEA:10248]
  Cofactors: Mg(2+)
  Evidence for the pathway: by sequence model
